MNXR181327: alcohol dehydrogenase [NAD(P)+]

Reaction: NADP(+) + (+)-thujan-3-ol = (S)-(-)-citronellal + NADPH
Not balanced or not checked.
EC numbers: 1.1.1.71 (alcohol dehydrogenase [NAD(P)(+)])

The same reaction in each source database:
- ModelSEED rxn35992 (alcohol dehydrogenase [NAD(P)+]; ALCOHOL-DEHYDROGENASE-NADP+-RXN.c.metaexp.CPD-13995_CPD-7986_NADP_NADPH; alcohol dehydrogenase [NAD(P)]; alcohol:NAD(P)+ oxidoreductase; aldehyde reductase (NADPH/NADH); retinal reductase): NADP + H+ + (+)-Thujan-3-ol = NADPH + (S)-(-)-Citronellal
